One subsystem of  (BioModels MODEL2408040001), a genome-scale metabolic model of an unnamed organism: 21 reactions and 46 genes.

1. enolase, EC 4.2.1.11
   D-Glycerate 2-phosphate ⇌ H2O + Phosphoenolpyruvate  (cytoplasm)
   Genes: SCO3096 or SCO7638

2. pyruvate kinase, EC 2.7.1.40
   H+ + ADP + Phosphoenolpyruvate → Pyruvate + ATP  (cytoplasm)
   Genes: SCO2014 or SCO5423

3. pyruvate dehydrogenase, EC 1.2.1, 1.2.1.51, 1.2.4.1
   CoA + NAD+ + Pyruvate → NADH + Acetyl-CoA + CO2  (cytoplasm)
   Genes: (SCO2183 or SCO2371 or SCO7124 or (SCO1269 and SCO1270)) and (SCO3815 or SCO3829) and (SCO0884 or SCO2180 or SCO4919)

4. Pyruvate,phosphate dikinase, EC 2.7.9.1
   Pyruvate + ATP + Phosphate → H+ + AMP + Diphosphate + Phosphoenolpyruvate  (cytoplasm)
   Genes: SCO0208 or SCO2494

5. D-Fructose 1-phosphate D-glyceraldehyde-3-phosphate-lyase, EC 4.1.2.13
   D-Fructose 1-phosphate ⇌ D-Glyceraldehyde + Dihydroxyacetone phosphate  (cytoplasm)
   Genes: SCO3649

6. fructose-bisphosphate aldolase, EC 4.1.2.13
   D-Fructose 1,6-bisphosphate ⇌ Dihydroxyacetone phosphate + Glyceraldehyde 3-phosphate  (cytoplasm)
   Genes: SCO3649

7. triose-phosphate isomerase, EC 5.3.1.1
   Dihydroxyacetone phosphate ⇌ Glyceraldehyde 3-phosphate  (cytoplasm)
   Genes: SCO0578 or SCO1945

8. glyceraldehyde-3-phosphate dehydrogenase, EC 1.2.1.12
   NAD+ + Glyceraldehyde 3-phosphate + Phosphate ⇌ H+ + NADH + 3-Phospho-D-glyceroyl phosphate  (cytoplasm)
   Genes: SCO1947 or SCO7040 or SCO7511

9. phosphoglycerate kinase, EC 2.7.2.3
   ATP + 3-Phospho-D-glycerate ⇌ ADP + 3-Phospho-D-glyceroyl phosphate  (cytoplasm)
   Genes: SCO1946

10. glucokinase (D-glucose:ATP), EC 2.7.1.2
   ATP + D-Glucose → H+ + D-Glucose 6-phosphate + ADP  (cytoplasm)
   Genes: SCO2126 or SCO6260 or SCO1077 or (SCO4145 and SCO5059)

11. glucose-6-phosphate isomerase, EC 5.3.1.9
   D-Glucose 6-phosphate ⇌ D-Fructose 6-phosphate  (cytoplasm)
   Genes: SCO1942 or SCO6659

12. phosphofructokinase, EC 2.7.1.11
   ATP + D-Fructose 6-phosphate → H+ + ADP + D-Fructose 1,6-bisphosphate  (cytoplasm)
   Genes: SCO5426 or SCO2119 or SCO1214

13. fructose-bisphosphatase, EC 3.1.3.11
   H2O + D-Fructose 1,6-bisphosphate → D-Fructose 6-phosphate + Phosphate  (cytoplasm)
   Genes: SCO5047

14. phosphoglycerate mutase, EC 5.4.2.1
   D-Glycerate 2-phosphate ⇌ 3-Phospho-D-glycerate  (cytoplasm)
   Genes: SCO2576 or SCO4209 or SCO6818

15. 1,4-alpha-glucan branching enzyme (glycogen -> bglycogen), EC 2.4.1.18
   Glycogen → branching glycogen  (cytoplasm)
   Genes: SCO5440 or SCO7332

16. glycogen phosphorylase, EC 2.4.1.1
   Phosphate + branching glycogen → D-Glucose 1-phosphate  (cytoplasm)
   Genes: SCO5444

17. glucose-1-phosphate adenylyltransferase, EC 2.7.7.27
   H+ + ATP + D-Glucose 1-phosphate → Diphosphate + ADPglucose  (cytoplasm)
   Genes: SCO0961

18. glycogen synthase (ADPGlc), EC 2.4.1.21
   ADPglucose → H+ + ADP + Glycogen  (cytoplasm)
   Genes: SCO0962

19. glycogen phosphorylase, EC 2.4.1.1
   Phosphate + Glycogen → D-Glucose 1-phosphate  (cytoplasm)
   Genes: SCO5444

20. glucose-1-phosphate cytidylyltransferase, EC 2.7.7.27
   H+ + D-Glucose 1-phosphate + CTP → Diphosphate + CDP-glucose  (cytoplasm)
   Genes: SCO0393

21. glycogen debranching enzyme (bglycogen -> glycogen), EC 2.4.1.18
   branching glycogen → Glycogen  (cytoplasm)
   Genes: SCO7338 or SCO5456 or SCO6082

Subsystem: Glycolysis/Gluconeogenesis